EC 1.14.14.85: 7-deoxyloganate 7-hydroxylase (BRENDA)
KEGG pathways: Biosynthesis of secondary metabolites; Monoterpenoid biosynthesis
MetaCyc pathways: secologanin and strictosidine biosynthesis

Irmler, S.; Schroder, G.; St-Pierre, B.; Crouch, N.P.; Hotze, M.; Schmidt, J.; Strack, D.; Matern, U.; Schroder, J. Indole alkaloid biosynthesis in Catharanthus roseus: new enzyme activities and identification of cytochrome P450 CYP72A1 as secologanin synthase (2000), Plant J., 24, 797-804.
Organisms: Catharanthus roseus
Substrates and products: 7-deoxyloganin + [reduced NADPH-hemoprotein reductase] + O2 -> loganin + [oxidized NADPH-hemoprotein reductase] + H2O
Localisation: microsome
Source tissue: cell culture

Katano, N.; Yamamoto, H.; Iio, R.; Inoue, K. 7-Deoxyloganin 7-hydroxylase in Lonicera japonica cell cultures (2001), Phytochemistry, 58, 53-58.
Organisms: Lonicera japonica
Natural substrates and products: 7-deoxyloganin + [reduced NADPH-hemoprotein reductase] + O2 -> loganin + [oxidized NADPH-hemoprotein reductase] + H2O (enzyme is involved in loganin biosynthesis)
Substrates and products: 7-deoxyloganic acid + [reduced NADPH-hemoprotein reductase] + O2 -> loganic acid + [oxidized NADPH-hemoprotein reductase] + H2O (50% of activity with 7-deoxyloganin); 7-deoxyloganin + [reduced NADPH-hemoprotein reductase] + O2 -> loganin + [oxidized NADPH-hemoprotein reductase] + H2O (NADPH is essential for activity, 45% activity with NADH, substitution of O2 with N2 reduces activity by 50%)
Inhibitors (-): Ancymidol (0.01 mM, 58.4% inhibition, 0.1 mM, 77.0% inhibition); CO (60% inhibition in the dark, partially reversible by light); cytochrome c (0.01 mM, 44.9% inhibition, 0.1 mM, 59.6% inhibition); ketoconazole (0.01 mM, 93% inhibition, 0.1 mM, complete inhibition); Metyrapone (0.01 mM, 73.6% inhibition, 0.1 mM, 92.4% inhibition); miconazole (0.01 mM, 26.2% inhibition, 0.1 mM, 78.5% inhibition)
KM: 0.17 mM for 7-deoxyloganin
Specific activity: 0.000099 µmol/min/mg (activity in cell extracts, cofactor NADPH)
Localisation: microsome
Source tissue: cell culture
pH optimum: 7.5 (50% of maximal activity at pH 7.1 and pH 9.4)